# navarixin
Type: synthetic organic

Targets:
CXCR1 [CXCR1] (antagonist; pIC50 8.4; human; PMID 24218476, 17181143)
CXCR2 [CXCR2] (antagonist, selective; pIC50 10.3; human; PMID 24218476, 17181143)